RHEA:47612: 1,2-diacylglycerol 3-alpha-glucosyltransferase

Enzyme classification: EC 2.4.1.337, 1,2-diacylglycerol 3-alpha-glucosyltransferase
Equation: a 1,2-diacyl-sn-glycerol + UDP-alpha-D-glucose = a 1,2-diacyl-3-O-(alpha-D-glucopyranosyl)-sn-glycerol + UDP + H(+)
Left side:
- a 1,2-diacyl-sn-glycerol [1,2-diacyl-sn-glycerol]: CHEBI:17815; formula C5H6O5R2, charge 0; SMILES [1*]C(=O)OC[C@H](CO)OC([2*])=O
- UDP-alpha-D-glucose [UDP-α-D-glucose(2−)]: CHEBI:58885; formula C15H22N2O17P2, charge -2; SMILES O=c1ccn([C@@H]2O[C@H](COP(=O)([O-])OP(=O)([O-])O[C@H]3O[C@H](CO)[C@@H](O)[C@H](O)[C@H]3O)[C@@H](O)[C@H]2O)c(=O)[nH]1
Right side:
- a 1,2-diacyl-3-O-(alpha-D-glucopyranosyl)-sn-glycerol [1,2-diacyl-3-O-(α-D-glucosyl)-sn-glycerol]: CHEBI:17670; formula C11H16O10R2, charge 0; SMILES *C(=O)OC[C@H](CO[C@H]1O[C@H](CO)[C@@H](O)[C@H](O)[C@H]1O)OC(*)=O
- UDP [UDP(3−)]: CHEBI:58223; formula C9H11N2O12P2, charge -3; SMILES O=c1ccn([C@@H]2O[C@H](COP(=O)([O-])OP(=O)([O-])[O-])[C@@H](O)[C@H]2O)c(=O)[nH]1
- H(+) [hydron]: CHEBI:15378; formula H, charge 1; SMILES [H+]
Reaction SMILES (left to right): [1*]C(=O)OC[C@H](CO)OC([2*])=O.O=C1C=CN([C@@H]2O[C@H](COP(=O)([O-])OP(=O)([O-])O[C@H]3O[C@H](CO)[C@@H](O)[C@H](O)[C@H]3O)[C@@H](O)[C@H]2O)C(=O)N1>>*C(=O)OC[C@H](CO[C@H]1O[C@H](CO)[C@@H](O)[C@H](O)[C@H]1O)OC(*)=O.O=C1C=CN([C@@H]2O[C@H](COP(=O)([O-])OP(=O)([O-])[O-])[C@@H](O)[C@H]2O)C(=O)N1.[H+]
Status: approved, chemically balanced.
Gene Ontology function: GO:0047228 1,2-diacylglycerol 3-glucosyltransferase activity
Cross-references: MetaCyc 2.4.1.157-RXN; KEGG R10850

Enzymes curated in Swiss-Prot (3 proteins, 2 organisms):
- Acholeplasma laidlawii: dgs, Processive diacylglycerol alpha-glucosyltransferase (Q8KQL6; experimental; PMID:10220338, PMID:12464611, PMID:1533160); mgs, Alpha-monoglucosyldiacylglycerol synthase (Q93P60; experimental; PMID:11294844, PMID:8995384)
- Streptococcus pneumoniae (strain ATCC BAA-255 / R6): spr0982, Alpha-monoglucosyldiacylglycerol synthase (Q8CWR6; experimental; PMID:11294844)

Literature: PMID:11294844, PMID:8995384
